# Flurandrenolide (USP)
KEGG drug D00328
Also called: Fludroxycortide (JAN/INN); Cordran (TN)

## Properties
- Formula: C24H33FO6
- Exact mass: 436.2261
- Mol weight: 436.51

## Efficacy
- Anti-inflammatory, Antipruritic, Glucocorticoid receptor agonist

## Targets
- NR3C1 (GR)

## Pathways of the targets
- Neuroactive ligand-receptor interaction (hsa04080)

## Class
- Anti-inflammatory
- DG01955  Corticosteroid
- DG02068  Glucocorticoid

## Classification
- Anatomical Therapeutic Chemical (ATC) classification > D DERMATOLOGICALS > D07 CORTICOSTEROIDS, DERMATOLOGICAL PREPARATIONS > D07A CORTICOSTEROIDS, PLAIN > D07AC Corticosteroids, potent (group III) > D07AC07 Fludroxycortide
- USP drug classification > Dermatological Agents > Dermatitis and Pruitus Agents > Glucocorticoids, Medium Potency > Flurandrenolide
- Drug groups > Anti-inflammatory > DG01955  Corticosteroid > DG02068  Glucocorticoid
- Drug classes > Anti-inflammatory > DG01955  Corticosteroid
- Target-based classification of drugs > Nuclear receptors > Estrogen like receptors > 3-Ketosteroid receptor > NR3C1 (GR)
- Topical steroids potency [br08317.html] > Classification in the USA

## Comment
- ATC code: D07AC07
- Product: D00328<US>

## Cross-references
- CAS: 1524-88-5
- PubChem: 7847394
- LigandBox: D00328
- NIKKAJI: J3.671D
